ERG4 (SGD:S000002980)
Organism: Saccharomyces cerevisiae S288C
Type: Gene Ontology causal activity model

Annotated activities:
- ERG4 has Delta24(24-1) sterol reductase activity [direct assay: PMID 14922]
- ERG4 acts in ergosterol biosynthetic process [mutant phenotype: PMID 8125337]
Other statements:
- ERG4 (located in endoplasmic reticulum) [direct assay: PMID 10722850]